Pfdn5 (MGI:MGI:1928753)
Organism: Mus musculus
Type: Gene Ontology causal activity model

Annotated activities:
- Pfdn5 acts causally upstream of or within retina development in camera-type eye (results in development of retina) [mutant phenotype: PMID 21052544]